(4E,8E)-10-(4-hydroxy-6-methoxy-7-methyl-3-oxo-1,3-dihydro-2-benzofuran-5-yl)-4,8-dimethyldeca-4,8-dienoyl-CoA (cpd39301) in ModelSEED biochemistry

formula C43H58N7O21P3S, charge -4; SMILES COc1c(C)c2c(c(O)c1C/C=C(\C)CC/C=C(\C)CCC(=O)SCCNC(=O)CCNC(=O)[C@H](O)C(C)(C)COP(=O)([O-])OP(=O)([O-])OC[C@H]1O[C@@H](n3cnc4c(N)ncnc43)[C@H](O)[C@@H]1OP(=O)([O-])[O-])C(=O)OC2; InChIKey ZISNXSVFWCUBME-JYPJTZHNSA-J

ChEBI 167446

Formed in:
- ATP + CoA + (4E,8E)-10-(4-hydroxy-6-methoxy-7-methyl-3-oxo-1,3-dihydro-2-benzofuran-5-yl)-4,8-dimethyldeca-4,8-dienoate <=> PPi + AMP + (4E,8E)-10-(4-hydroxy-6-methoxy-7-methyl-3-oxo-1,3-dihydro-2-benzofuran-5-yl)-4,8-dimethyldeca-4,8-dienoyl-CoA (rxn56146)
Consumed in:
- O2 + (4E,8E)-10-(4-hydroxy-6-methoxy-7-methyl-3-oxo-1,3-dihydro-2-benzofuran-5-yl)-4,8-dimethyldeca-4,8-dienoyl-CoA => H2O2 + (2E,4E,8E)-10-(4-hydroxy-6-methoxy-7-methyl-3-oxo-1,3-dihydro-2-benzofuran-5-yl)-4,8-dimethyldeca-2,4,8-trienoyl-CoA (rxn56264)